GPD1 (Homo sapiens): relations recorded in HumanCyc
The pairs below are inferred automatically from reactions and complexes. Any citations are for those, not for the pair itself.

GPD1 catalyses a step that follows the step catalysed by ALDOA [PMID 2649152, 3355497, 3943520, 6696436, 7717389, 7772607 and 2 more]; ALDOB [PMID 805723, 2469152, 2649152, 2996495, 3355497, 3943520 and 16 more]; ALDOC [PMID 2996495, 3355497, 3943520, 4982047, 6284103, 6298387 and 8 more]; TKFC [PMID 3943520, 4688871, 7772607, 16460752]; TPI1 [PMID 999838, 3943520, 6434534, 7772607, 8571957, 16460752 and 2 more].
GPD1 catalyses a step that precedes the step catalysed by GPAM [PMID 3943520, 7772607, 16460752, 18238778, 18718904, 19336658 and 1 more]; GPAT2 [PMID 3943520, 7772607, 16460752, 18238778, 18718904, 19336658 and 1 more]; GPAT3 [PMID 3943520, 7772607, 16460752]; GPAT4 [PMID 3943520, 7772607, 16460752, 17170135, 18238778, 18718904 and 1 more]; PGS1 [PMID 3943520, 7772607, 10799718, 11385633, 16460752].